Reactions with no subsystem in Sungouiella intermedia (part 10 of 12)
Subsystem of sintGEM, a genome-scale metabolic model of Sungouiella intermedia. It holds 1939 reactions and 441 genes.

- 1-phosphatidyl-1D-myo-inositol 4,5-bisphosphate (1-18:1, 2-16:1) [cell envelope] ⇌ 1-phosphatidyl-1D-myo-inositol 4,5-bisphosphate (1-18:1, 2-16:1) [endoplasmic reticulum membrane]. 1-phosphatidyl-1D-myo-inositol 4,5-bisphosphate (1-18:1, 2-16:1) transport, cell envelope-ER membrane, no gene assigned.
- 1-phosphatidyl-1D-myo-inositol 4,5-bisphosphate (1-16:0, 2-18:1) [cell envelope] ⇌ 1-phosphatidyl-1D-myo-inositol 4,5-bisphosphate (1-16:0, 2-18:1) [endoplasmic reticulum membrane]. 1-phosphatidyl-1D-myo-inositol 4,5-bisphosphate (1-16:0, 2-18:1) transport, cell envelope-ER membrane, no gene assigned.
- 1-phosphatidyl-1D-myo-inositol 4,5-bisphosphate (1-16:1, 2-18:1) [cell envelope] ⇌ 1-phosphatidyl-1D-myo-inositol 4,5-bisphosphate (1-16:1, 2-18:1) [endoplasmic reticulum membrane]. 1-phosphatidyl-1D-myo-inositol 4,5-bisphosphate (1-16:1, 2-18:1) transport, cell envelope-ER membrane, no gene assigned.
- 1-phosphatidyl-1D-myo-inositol 4,5-bisphosphate (1-18:0, 2-18:1) [cell envelope] ⇌ 1-phosphatidyl-1D-myo-inositol 4,5-bisphosphate (1-18:0, 2-18:1) [endoplasmic reticulum membrane]. 1-phosphatidyl-1D-myo-inositol 4,5-bisphosphate (1-18:0, 2-18:1) transport, cell envelope-ER membrane, no gene assigned.
- 1-phosphatidyl-1D-myo-inositol 4,5-bisphosphate (1-18:1, 2-18:1) [cell envelope] ⇌ 1-phosphatidyl-1D-myo-inositol 4,5-bisphosphate (1-18:1, 2-18:1) [endoplasmic reticulum membrane]. 1-phosphatidyl-1D-myo-inositol 4,5-bisphosphate (1-18:1, 2-18:1) transport, cell envelope-ER membrane, no gene assigned.
- zymosteryl palmitoleate [endoplasmic reticulum membrane] ⇌ zymosteryl palmitoleate [cell envelope]. zymosteryl palmitoleate transport, ER membrane-cell envelope, no gene assigned.
- H2O + zymosteryl palmitoleate → H+ + zymosterol + palmitoleate in the cell envelope. zymosteryl ester hydrolase (16:1), cell envelope (EC 3.1.1.13), encoded by YLL012W [Seq_1439]. PMID 15632184.
- zymosteryl oleate [endoplasmic reticulum membrane] ⇌ zymosteryl oleate [cell envelope]. zymosteryl oleate transport, ER membrane-cell envelope, no gene assigned.
- H2O + zymosteryl oleate → H+ + zymosterol + oleate in the cell envelope. zymosteryl ester hydrolase (18:1), cell envelope (EC 3.1.1.13), encoded by YLL012W [Seq_1439]. PMID 15632184.
- phosphate [endoplasmic reticulum] → phosphate [endoplasmic reticulum membrane]. phosphate transport, ER-ER membrane, no gene assigned.
- 1-phosphatidyl-1D-myo-inositol 3,5-bisphosphate (1-16:0, 2-16:1) [vacuolar membrane] ⇌ 1-phosphatidyl-1D-myo-inositol 3,5-bisphosphate (1-16:0, 2-16:1) [cell envelope]. 1-phosphatidyl-1D-myo-inositol 3,5-bisphosphate (1-16:0, 2-16:1) transport, vacuolar membrane-cell envelope, no gene assigned.
- 1-phosphatidyl-1D-myo-inositol 3,5-bisphosphate (1-16:1, 2-16:1) [vacuolar membrane] ⇌ 1-phosphatidyl-1D-myo-inositol 3,5-bisphosphate (1-16:1, 2-16:1) [cell envelope]. 1-phosphatidyl-1D-myo-inositol 3,5-bisphosphate (1-16:1, 2-16:1) transport, vacuolar membrane-cell envelope, no gene assigned.
- 1-phosphatidyl-1D-myo-inositol 3,5-bisphosphate (1-18:0, 2-16:1) [vacuolar membrane] ⇌ 1-phosphatidyl-1D-myo-inositol 3,5-bisphosphate (1-18:0, 2-16:1) [cell envelope]. 1-phosphatidyl-1D-myo-inositol 3,5-bisphosphate (1-18:0, 2-16:1) transport, vacuolar membrane-cell envelope, no gene assigned.
- 1-phosphatidyl-1D-myo-inositol 3,5-bisphosphate (1-18:1, 2-16:1) [vacuolar membrane] ⇌ 1-phosphatidyl-1D-myo-inositol 3,5-bisphosphate (1-18:1, 2-16:1) [cell envelope]. 1-phosphatidyl-1D-myo-inositol 3,5-bisphosphate (1-18:1, 2-16:1) transport, vacuolar membrane-cell envelope, no gene assigned.
- 1-phosphatidyl-1D-myo-inositol 3,5-bisphosphate (1-16:0, 2-18:1) [vacuolar membrane] ⇌ 1-phosphatidyl-1D-myo-inositol 3,5-bisphosphate (1-16:0, 2-18:1) [cell envelope]. 1-phosphatidyl-1D-myo-inositol 3,5-bisphosphate (1-16:0, 2-18:1) transport, vacuolar membrane-cell envelope, no gene assigned.
- 1-phosphatidyl-1D-myo-inositol 3,5-bisphosphate (1-16:1, 2-18:1) [vacuolar membrane] ⇌ 1-phosphatidyl-1D-myo-inositol 3,5-bisphosphate (1-16:1, 2-18:1) [cell envelope]. 1-phosphatidyl-1D-myo-inositol 3,5-bisphosphate (1-16:1, 2-18:1) transport, vacuolar membrane-cell envelope, no gene assigned.
- 1-phosphatidyl-1D-myo-inositol 3,5-bisphosphate (1-18:0, 2-18:1) [vacuolar membrane] ⇌ 1-phosphatidyl-1D-myo-inositol 3,5-bisphosphate (1-18:0, 2-18:1) [cell envelope]. 1-phosphatidyl-1D-myo-inositol 3,5-bisphosphate (1-18:0, 2-18:1) transport, vacuolar membrane-cell envelope, no gene assigned.
- 1-phosphatidyl-1D-myo-inositol 3,5-bisphosphate (1-18:1, 2-18:1) [vacuolar membrane] ⇌ 1-phosphatidyl-1D-myo-inositol 3,5-bisphosphate (1-18:1, 2-18:1) [cell envelope]. 1-phosphatidyl-1D-myo-inositol 3,5-bisphosphate (1-18:1, 2-18:1) transport, vacuolar membrane-cell envelope, no gene assigned.
- H+ [mitochondrion] ⇌ H+ [mitochondrial membrane]. H+ transport, mitochondrion-mitochondrial membrane, no gene assigned.
- CMP [mitochondrion] ⇌ CMP [mitochondrial membrane]. CMP transport, mitochondrion-mitochondrial membrane, encoded by YBR192W [Seq_1339].
- phosphate [mitochondrion] ⇌ phosphate [mitochondrial membrane]. phosphate transport, mitochondrion-mitochondrial membrane, encoded by YER053C [Seq_348] or YJR077C [Seq_191] or YLR348C [Seq_4879].
- diphosphate [mitochondrion] ⇌ diphosphate [mitochondrial membrane]. diphosphate transport, mitochondrion-mitochondrial membrane, no gene assigned.
- ATP + H2O → ADP + H+ + phosphate in the cytoplasm. non-growth associated maintenance reaction, no gene assigned.
- 0.501807 Ala-tRNA(Ala) + 0.175764 Arg-tRNA(Arg) + 0.111233 Asn-tRNA(Asn) + 0.325387 Asp-tRNA(Asp) + 0.00721868 Cys-tRNA(Cys) + 0.11528 Gln-tRNA(Gln) + 0.33009 Glu-tRNA(Glu) + 0.317622 Gly-tRNA(Gly) + 0.0725149 His-tRNA(His) + 0.210764 Ile-tRNA(Ile) + 0.324184 Leu-tRNA(Leu) + 0.313028 Lys-tRNA(Lys) + 0.0554526 Met-tRNA(Met) + 0.146452 Phe-tRNA(Phe) + 0.180139 Pro-tRNA(Pro) + 0.202779 Ser-tRNA(Ser) + 0.209342 Thr-tRNA(Thr) + 0.0310622 Trp-tRNA(Trp) + 0.111561 Tyr-tRNA(Tyr) + 0.289403 Val-tRNA(Val) → 0.501807 tRNA(Ala) + 0.175764 tRNA(Arg) + 0.111233 tRNA(Asn) + 0.325387 tRNA(Asp) + 0.00721868 tRNA(Cys) + 0.11528 tRNA(Gln) + 0.33009 tRNA(Glu) + 0.317622 tRNA(Gly) + 0.0725149 tRNA(His) + 0.210764 tRNA(Ile) + 0.324184 tRNA(Leu) + 0.313028 tRNA(Lys) + 0.0554526 tRNA(Met) + 0.146452 tRNA(Phe) + 0.180139 tRNA(Pro) + 0.202779 tRNA(Ser) + 0.209342 tRNA(Thr) + 0.0310622 tRNA(Trp) + 0.111561 tRNA(Tyr) + 0.289403 tRNA(Val) + protein in the cytoplasm. protein pseudoreaction, no gene assigned.
- Arg-tRNA(Arg) + Protein ⇌ H+ + tRNA(Arg) + L-Arginyl-protein in the cytoplasm. L-arginyl-tRNA(Arg):protein arginyltransferase (EC 2.3.2.8), encoded by YGL017W [Seq_2482]. NOTES: added after new annotation (PR #142)
- ceramide-1 (C24) [Golgi] → 0.652142 ceramide backbone [Golgi] + 0.284483 C18:0 chain [cytoplasm] + 0.368644 C24:0 chain [cytoplasm]. ceramide-1 (C24) [Golgi] SLIME rxn, no gene assigned. NOTES: pseudo-reaction part of the SLIMEr formalism (PR #112); units in mg/gDWh
- ceramide-1 (C26) [Golgi] → 0.680196 ceramide backbone [Golgi] + 0.284483 C18:0 chain [cytoplasm] + 0.396698 C26:0 chain [cytoplasm]. ceramide-1 (C26) [Golgi] SLIME rxn, no gene assigned. NOTES: pseudo-reaction part of the SLIMEr formalism (PR #112); units in mg/gDWh
- ceramide-2 (C24) [Golgi] → 0.668141 ceramide backbone [Golgi] + 0.284483 C18:0 chain [cytoplasm] + 0.368644 C24:0 chain [cytoplasm]. ceramide-2 (C24) [Golgi] SLIME rxn, no gene assigned. NOTES: pseudo-reaction part of the SLIMEr formalism (PR #112); units in mg/gDWh
- ceramide-2 (C26) [Golgi] → 0.696195 ceramide backbone [Golgi] + 0.284483 C18:0 chain [cytoplasm] + 0.396698 C26:0 chain [cytoplasm]. ceramide-2 (C26) [Golgi] SLIME rxn, no gene assigned. NOTES: pseudo-reaction part of the SLIMEr formalism (PR #112); units in mg/gDWh
- ceramide-4 (C24) [Golgi] → 0.70014 ceramide backbone [Golgi] + 0.284483 C18:0 chain [cytoplasm] + 0.368644 C24:0 chain [cytoplasm]. ceramide-4 (C24) [Golgi] SLIME rxn, no gene assigned. NOTES: pseudo-reaction part of the SLIMEr formalism (PR #112); units in mg/gDWh
- ceramide-4 (C26) [Golgi] → 0.728194 ceramide backbone [Golgi] + 0.284483 C18:0 chain [cytoplasm] + 0.396698 C26:0 chain [cytoplasm]. ceramide-4 (C26) [Golgi] SLIME rxn, no gene assigned. NOTES: pseudo-reaction part of the SLIMEr formalism (PR #112); units in mg/gDWh
- phytosphingosine [endoplasmic reticulum] → 0.317513 long-chain base backbone [endoplasmic reticulum] + 0.284483 C18:0 chain [cytoplasm]. phytosphingosine [endoplasmic reticulum] SLIME rxn, no gene assigned. NOTES: pseudo-reaction part of the SLIMEr formalism (PR #112); units in mg/gDWh
- long-chain base backbone [endoplasmic reticulum] → long-chain base backbone [cytoplasm]. long-chain base transport, no gene assigned. NOTES: pseudo-reaction part of the SLIMEr formalism (PR #112); units in mg/gDWh
- phytosphingosine 1-phosphate [endoplasmic reticulum] → 0.397493 long-chain base phosphate backbone [endoplasmic reticulum] + 0.284483 C18:0 chain [cytoplasm]. phytosphingosine 1-phosphate [endoplasmic reticulum] SLIME rxn, no gene assigned. NOTES: pseudo-reaction part of the SLIMEr formalism (PR #112); units in mg/gDWh
- long-chain base phosphate backbone [endoplasmic reticulum] → long-chain base phosphate backbone [cytoplasm]. long-chain base phosphate transport, no gene assigned. NOTES: pseudo-reaction part of the SLIMEr formalism (PR #112); units in mg/gDWh
- sphinganine [endoplasmic reticulum] → 0.302521 long-chain base backbone [endoplasmic reticulum] + 0.284483 C18:0 chain [cytoplasm]. sphinganine [endoplasmic reticulum] SLIME rxn, no gene assigned. NOTES: pseudo-reaction part of the SLIMEr formalism (PR #112); units in mg/gDWh
- sphinganine 1-phosphate [endoplasmic reticulum] → 0.380485 long-chain base phosphate backbone [endoplasmic reticulum] + 0.284483 C18:0 chain [cytoplasm]. sphinganine 1-phosphate [endoplasmic reticulum] SLIME rxn, no gene assigned. NOTES: pseudo-reaction part of the SLIMEr formalism (PR #112); units in mg/gDWh
- sn-2-acyl-1-lysophosphatidylinositol (16:1) [endoplasmic reticulum membrane] → 0.564567 sn-2-acyl-1-lysophosphatidylinositol backbone [endoplasmic reticulum membrane] + 0.254413 C16:1 chain [cytoplasm]. sn-2-acyl-1-lysophosphatidylinositol (16:1) [endoplasmic reticulum membrane] SLIME rxn, no gene assigned. NOTES: pseudo-reaction part of the SLIMEr formalism (PR #112); units in mg/gDWh
- sn-2-acyl-1-lysophosphatidylinositol backbone [endoplasmic reticulum membrane] → sn-2-acyl-1-lysophosphatidylinositol backbone [cytoplasm]. sn-2-acyl-1-lysophosphatidylinositol transport, no gene assigned. NOTES: pseudo-reaction part of the SLIMEr formalism (PR #112); units in mg/gDWh
- sn-2-acyl-1-lysophosphatidylinositol (18:1) [endoplasmic reticulum membrane] → 0.592621 sn-2-acyl-1-lysophosphatidylinositol backbone [endoplasmic reticulum membrane] + 0.282467 C18:1 chain [cytoplasm]. sn-2-acyl-1-lysophosphatidylinositol (18:1) [endoplasmic reticulum membrane] SLIME rxn, no gene assigned. NOTES: pseudo-reaction part of the SLIMEr formalism (PR #112); units in mg/gDWh
- phosphatidylglycerol (1-16:0, 2-16:1) [mitochondrial membrane] → 0.720965 phosphatidylglycerol backbone [mitochondrial membrane] + 0.256429 C16:0 chain [cytoplasm] + 0.254413 C16:1 chain [cytoplasm]. phosphatidylglycerol (1-16:0, 2-16:1) [mitochondrial membrane] SLIME rxn, no gene assigned. NOTES: pseudo-reaction part of the SLIMEr formalism (PR #112); units in mg/gDWh
- phosphatidylglycerol backbone [mitochondrial membrane] → phosphatidylglycerol backbone [cytoplasm]. phosphatidylglycerol transport, no gene assigned. NOTES: pseudo-reaction part of the SLIMEr formalism (PR #112); units in mg/gDWh
- phosphatidylglycerol (1-16:1, 2-16:1) [mitochondrial membrane] → 0.71895 phosphatidylglycerol backbone [mitochondrial membrane] + 0.508826 C16:1 chain [cytoplasm]. phosphatidylglycerol (1-16:1, 2-16:1) [mitochondrial membrane] SLIME rxn, no gene assigned. NOTES: pseudo-reaction part of the SLIMEr formalism (PR #112); units in mg/gDWh
- phosphatidylglycerol (1-18:0, 2-16:1) [mitochondrial membrane] → 0.749019 phosphatidylglycerol backbone [mitochondrial membrane] + 0.254413 C16:1 chain [cytoplasm] + 0.284483 C18:0 chain [cytoplasm]. phosphatidylglycerol (1-18:0, 2-16:1) [mitochondrial membrane] SLIME rxn, no gene assigned. NOTES: pseudo-reaction part of the SLIMEr formalism (PR #112); units in mg/gDWh
- phosphatidylglycerol (1-18:1, 2-16:1) [mitochondrial membrane] → 0.747003 phosphatidylglycerol backbone [mitochondrial membrane] + 0.254413 C16:1 chain [cytoplasm] + 0.282467 C18:1 chain [cytoplasm]. phosphatidylglycerol (1-18:1, 2-16:1) [mitochondrial membrane] SLIME rxn, no gene assigned. NOTES: pseudo-reaction part of the SLIMEr formalism (PR #112); units in mg/gDWh
- phosphatidylglycerol (1-16:0, 2-18:1) [mitochondrial membrane] → 0.749019 phosphatidylglycerol backbone [mitochondrial membrane] + 0.256429 C16:0 chain [cytoplasm] + 0.282467 C18:1 chain [cytoplasm]. phosphatidylglycerol (1-16:0, 2-18:1) [mitochondrial membrane] SLIME rxn, no gene assigned. NOTES: pseudo-reaction part of the SLIMEr formalism (PR #112); units in mg/gDWh
- phosphatidylglycerol (1-16:1, 2-18:1) [mitochondrial membrane] → 0.747003 phosphatidylglycerol backbone [mitochondrial membrane] + 0.254413 C16:1 chain [cytoplasm] + 0.282467 C18:1 chain [cytoplasm]. phosphatidylglycerol (1-16:1, 2-18:1) [mitochondrial membrane] SLIME rxn, no gene assigned. NOTES: pseudo-reaction part of the SLIMEr formalism (PR #112); units in mg/gDWh
- cardiolipin (1-16:0, 2-16:1, 3-16:0, 4-16:1) [mitochondrial membrane] → 1.35185 cardiolipin backbone [mitochondrial membrane] + 0.512858 C16:0 chain [cytoplasm] + 0.508826 C16:1 chain [cytoplasm]. cardiolipin (1-16:0, 2-16:1, 3-16:0, 4-16:1) [mitochondrial membrane] SLIME rxn, no gene assigned. NOTES: pseudo-reaction part of the SLIMEr formalism (PR #112); units in mg/gDWh
- cardiolipin backbone [mitochondrial membrane] → cardiolipin backbone [cytoplasm]. cardiolipin transport, no gene assigned. NOTES: pseudo-reaction part of the SLIMEr formalism (PR #112); units in mg/gDWh
- cardiolipin (1-16:0, 2-16:1, 3-16:1, 4-16:1) [mitochondrial membrane] → 1.34782 cardiolipin backbone [mitochondrial membrane] + 0.256429 C16:0 chain [cytoplasm] + 0.763239 C16:1 chain [cytoplasm]. cardiolipin (1-16:0, 2-16:1, 3-16:1, 4-16:1) [mitochondrial membrane] SLIME rxn, no gene assigned. NOTES: pseudo-reaction part of the SLIMEr formalism (PR #112); units in mg/gDWh
- cardiolipin (1-16:0, 2-16:1, 3-18:0, 4-16:1) [mitochondrial membrane] → 1.37991 cardiolipin backbone [mitochondrial membrane] + 0.256429 C16:0 chain [cytoplasm] + 0.508826 C16:1 chain [cytoplasm] + 0.284483 C18:0 chain [cytoplasm]. cardiolipin (1-16:0, 2-16:1, 3-18:0, 4-16:1) [mitochondrial membrane] SLIME rxn, no gene assigned. NOTES: pseudo-reaction part of the SLIMEr formalism (PR #112); units in mg/gDWh
- cardiolipin (1-16:0, 2-16:1, 3-18:1, 4-16:1) [mitochondrial membrane] → 1.37587 cardiolipin backbone [mitochondrial membrane] + 0.256429 C16:0 chain [cytoplasm] + 0.508826 C16:1 chain [cytoplasm] + 0.282467 C18:1 chain [cytoplasm]. cardiolipin (1-16:0, 2-16:1, 3-18:1, 4-16:1) [mitochondrial membrane] SLIME rxn, no gene assigned. NOTES: pseudo-reaction part of the SLIMEr formalism (PR #112); units in mg/gDWh
- cardiolipin (1-16:0, 2-16:1, 3-16:0, 4-18:1) [mitochondrial membrane] → 1.37991 cardiolipin backbone [mitochondrial membrane] + 0.512858 C16:0 chain [cytoplasm] + 0.254413 C16:1 chain [cytoplasm] + 0.282467 C18:1 chain [cytoplasm]. cardiolipin (1-16:0, 2-16:1, 3-16:0, 4-18:1) [mitochondrial membrane] SLIME rxn, no gene assigned. NOTES: pseudo-reaction part of the SLIMEr formalism (PR #112); units in mg/gDWh
- cardiolipin (1-16:0, 2-16:1, 3-16:1, 4-18:1) [mitochondrial membrane] → 1.37587 cardiolipin backbone [mitochondrial membrane] + 0.256429 C16:0 chain [cytoplasm] + 0.508826 C16:1 chain [cytoplasm] + 0.282467 C18:1 chain [cytoplasm]. cardiolipin (1-16:0, 2-16:1, 3-16:1, 4-18:1) [mitochondrial membrane] SLIME rxn, no gene assigned. NOTES: pseudo-reaction part of the SLIMEr formalism (PR #112); units in mg/gDWh
- cardiolipin (1-16:1, 2-16:1, 3-16:0, 4-16:1) [mitochondrial membrane] → 1.34984 cardiolipin backbone [mitochondrial membrane] + 0.256429 C16:0 chain [cytoplasm] + 0.763239 C16:1 chain [cytoplasm]. cardiolipin (1-16:1, 2-16:1, 3-16:0, 4-16:1) [mitochondrial membrane] SLIME rxn, no gene assigned. NOTES: pseudo-reaction part of the SLIMEr formalism (PR #112); units in mg/gDWh
- cardiolipin (1-16:1, 2-16:1, 3-16:1, 4-16:1) [mitochondrial membrane] → 1.3458 cardiolipin backbone [mitochondrial membrane] + 1.01765 C16:1 chain [cytoplasm]. cardiolipin (1-16:1, 2-16:1, 3-16:1, 4-16:1) [mitochondrial membrane] SLIME rxn, no gene assigned. NOTES: pseudo-reaction part of the SLIMEr formalism (PR #112); units in mg/gDWh
- cardiolipin (1-16:1, 2-16:1, 3-18:0, 4-16:1) [mitochondrial membrane] → 1.37789 cardiolipin backbone [mitochondrial membrane] + 0.763239 C16:1 chain [cytoplasm] + 0.284483 C18:0 chain [cytoplasm]. cardiolipin (1-16:1, 2-16:1, 3-18:0, 4-16:1) [mitochondrial membrane] SLIME rxn, no gene assigned. NOTES: pseudo-reaction part of the SLIMEr formalism (PR #112); units in mg/gDWh
- cardiolipin (1-16:1, 2-16:1, 3-18:1, 4-16:1) [mitochondrial membrane] → 1.37386 cardiolipin backbone [mitochondrial membrane] + 0.763239 C16:1 chain [cytoplasm] + 0.282467 C18:1 chain [cytoplasm]. cardiolipin (1-16:1, 2-16:1, 3-18:1, 4-16:1) [mitochondrial membrane] SLIME rxn, no gene assigned. NOTES: pseudo-reaction part of the SLIMEr formalism (PR #112); units in mg/gDWh
- cardiolipin (1-16:1, 2-16:1, 3-16:0, 4-18:1) [mitochondrial membrane] → 1.37789 cardiolipin backbone [mitochondrial membrane] + 0.256429 C16:0 chain [cytoplasm] + 0.508826 C16:1 chain [cytoplasm] + 0.282467 C18:1 chain [cytoplasm]. cardiolipin (1-16:1, 2-16:1, 3-16:0, 4-18:1) [mitochondrial membrane] SLIME rxn, no gene assigned. NOTES: pseudo-reaction part of the SLIMEr formalism (PR #112); units in mg/gDWh
- cardiolipin (1-16:1, 2-16:1, 3-16:1, 4-18:1) [mitochondrial membrane] → 1.37386 cardiolipin backbone [mitochondrial membrane] + 0.763239 C16:1 chain [cytoplasm] + 0.282467 C18:1 chain [cytoplasm]. cardiolipin (1-16:1, 2-16:1, 3-16:1, 4-18:1) [mitochondrial membrane] SLIME rxn, no gene assigned. NOTES: pseudo-reaction part of the SLIMEr formalism (PR #112); units in mg/gDWh
- cardiolipin (1-18:0, 2-16:1, 3-16:0, 4-16:1) [mitochondrial membrane] → 1.37991 cardiolipin backbone [mitochondrial membrane] + 0.256429 C16:0 chain [cytoplasm] + 0.508826 C16:1 chain [cytoplasm] + 0.284483 C18:0 chain [cytoplasm]. cardiolipin (1-18:0, 2-16:1, 3-16:0, 4-16:1) [mitochondrial membrane] SLIME rxn, no gene assigned. NOTES: pseudo-reaction part of the SLIMEr formalism (PR #112); units in mg/gDWh
- cardiolipin (1-18:0, 2-16:1, 3-16:1, 4-16:1) [mitochondrial membrane] → 1.37587 cardiolipin backbone [mitochondrial membrane] + 0.763239 C16:1 chain [cytoplasm] + 0.284483 C18:0 chain [cytoplasm]. cardiolipin (1-18:0, 2-16:1, 3-16:1, 4-16:1) [mitochondrial membrane] SLIME rxn, no gene assigned. NOTES: pseudo-reaction part of the SLIMEr formalism (PR #112); units in mg/gDWh
- cardiolipin (1-18:0, 2-16:1, 3-18:0, 4-16:1) [mitochondrial membrane] → 1.40796 cardiolipin backbone [mitochondrial membrane] + 0.508826 C16:1 chain [cytoplasm] + 0.568965 C18:0 chain [cytoplasm]. cardiolipin (1-18:0, 2-16:1, 3-18:0, 4-16:1) [mitochondrial membrane] SLIME rxn, no gene assigned. NOTES: pseudo-reaction part of the SLIMEr formalism (PR #112); units in mg/gDWh
- cardiolipin (1-18:0, 2-16:1, 3-18:1, 4-16:1) [mitochondrial membrane] → 1.40393 cardiolipin backbone [mitochondrial membrane] + 0.508826 C16:1 chain [cytoplasm] + 0.284483 C18:0 chain [cytoplasm] + 0.282467 C18:1 chain [cytoplasm]. cardiolipin (1-18:0, 2-16:1, 3-18:1, 4-16:1) [mitochondrial membrane] SLIME rxn, no gene assigned. NOTES: pseudo-reaction part of the SLIMEr formalism (PR #112); units in mg/gDWh
- cardiolipin (1-18:0, 2-16:1, 3-16:0, 4-18:1) [mitochondrial membrane] → 1.40796 cardiolipin backbone [mitochondrial membrane] + 0.256429 C16:0 chain [cytoplasm] + 0.254413 C16:1 chain [cytoplasm] + 0.284483 C18:0 chain [cytoplasm] + 0.282467 C18:1 chain [cytoplasm]. cardiolipin (1-18:0, 2-16:1, 3-16:0, 4-18:1) [mitochondrial membrane] SLIME rxn, no gene assigned. NOTES: pseudo-reaction part of the SLIMEr formalism (PR #112); units in mg/gDWh
- cardiolipin (1-18:0, 2-16:1, 3-16:1, 4-18:1) [mitochondrial membrane] → 1.40393 cardiolipin backbone [mitochondrial membrane] + 0.508826 C16:1 chain [cytoplasm] + 0.284483 C18:0 chain [cytoplasm] + 0.282467 C18:1 chain [cytoplasm]. cardiolipin (1-18:0, 2-16:1, 3-16:1, 4-18:1) [mitochondrial membrane] SLIME rxn, no gene assigned. NOTES: pseudo-reaction part of the SLIMEr formalism (PR #112); units in mg/gDWh
- cardiolipin (1-18:1, 2-16:1, 3-16:0, 4-16:1) [mitochondrial membrane] → 1.37789 cardiolipin backbone [mitochondrial membrane] + 0.256429 C16:0 chain [cytoplasm] + 0.508826 C16:1 chain [cytoplasm] + 0.282467 C18:1 chain [cytoplasm]. cardiolipin (1-18:1, 2-16:1, 3-16:0, 4-16:1) [mitochondrial membrane] SLIME rxn, no gene assigned. NOTES: pseudo-reaction part of the SLIMEr formalism (PR #112); units in mg/gDWh
- cardiolipin (1-18:1, 2-16:1, 3-16:1, 4-16:1) [mitochondrial membrane] → 1.37386 cardiolipin backbone [mitochondrial membrane] + 0.763239 C16:1 chain [cytoplasm] + 0.282467 C18:1 chain [cytoplasm]. cardiolipin (1-18:1, 2-16:1, 3-16:1, 4-16:1) [mitochondrial membrane] SLIME rxn, no gene assigned. NOTES: pseudo-reaction part of the SLIMEr formalism (PR #112); units in mg/gDWh
- cardiolipin (1-18:1, 2-16:1, 3-18:0, 4-16:1) [mitochondrial membrane] → 1.40594 cardiolipin backbone [mitochondrial membrane] + 0.508826 C16:1 chain [cytoplasm] + 0.284483 C18:0 chain [cytoplasm] + 0.282467 C18:1 chain [cytoplasm]. cardiolipin (1-18:1, 2-16:1, 3-18:0, 4-16:1) [mitochondrial membrane] SLIME rxn, no gene assigned. NOTES: pseudo-reaction part of the SLIMEr formalism (PR #112); units in mg/gDWh
- cardiolipin (1-18:1, 2-16:1, 3-18:1, 4-16:1) [mitochondrial membrane] → 1.40191 cardiolipin backbone [mitochondrial membrane] + 0.508826 C16:1 chain [cytoplasm] + 0.564934 C18:1 chain [cytoplasm]. cardiolipin (1-18:1, 2-16:1, 3-18:1, 4-16:1) [mitochondrial membrane] SLIME rxn, no gene assigned. NOTES: pseudo-reaction part of the SLIMEr formalism (PR #112); units in mg/gDWh
- cardiolipin (1-18:1, 2-16:1, 3-16:0, 4-18:1) [mitochondrial membrane] → 1.40594 cardiolipin backbone [mitochondrial membrane] + 0.256429 C16:0 chain [cytoplasm] + 0.254413 C16:1 chain [cytoplasm] + 0.564934 C18:1 chain [cytoplasm]. cardiolipin (1-18:1, 2-16:1, 3-16:0, 4-18:1) [mitochondrial membrane] SLIME rxn, no gene assigned. NOTES: pseudo-reaction part of the SLIMEr formalism (PR #112); units in mg/gDWh
- cardiolipin (1-18:1, 2-16:1, 3-16:1, 4-18:1) [mitochondrial membrane] → 1.40191 cardiolipin backbone [mitochondrial membrane] + 0.508826 C16:1 chain [cytoplasm] + 0.564934 C18:1 chain [cytoplasm]. cardiolipin (1-18:1, 2-16:1, 3-16:1, 4-18:1) [mitochondrial membrane] SLIME rxn, no gene assigned. NOTES: pseudo-reaction part of the SLIMEr formalism (PR #112); units in mg/gDWh
- cardiolipin (1-16:0, 2-18:1, 3-16:0, 4-16:1) [mitochondrial membrane] → 1.37991 cardiolipin backbone [mitochondrial membrane] + 0.512858 C16:0 chain [cytoplasm] + 0.254413 C16:1 chain [cytoplasm] + 0.282467 C18:1 chain [cytoplasm]. cardiolipin (1-16:0, 2-18:1, 3-16:0, 4-16:1) [mitochondrial membrane] SLIME rxn, no gene assigned. NOTES: pseudo-reaction part of the SLIMEr formalism (PR #112); units in mg/gDWh
- cardiolipin (1-16:0, 2-18:1, 3-16:1, 4-16:1) [mitochondrial membrane] → 1.37587 cardiolipin backbone [mitochondrial membrane] + 0.256429 C16:0 chain [cytoplasm] + 0.508826 C16:1 chain [cytoplasm] + 0.282467 C18:1 chain [cytoplasm]. cardiolipin (1-16:0, 2-18:1, 3-16:1, 4-16:1) [mitochondrial membrane] SLIME rxn, no gene assigned. NOTES: pseudo-reaction part of the SLIMEr formalism (PR #112); units in mg/gDWh
- cardiolipin (1-16:0, 2-18:1, 3-18:0, 4-16:1) [mitochondrial membrane] → 1.40796 cardiolipin backbone [mitochondrial membrane] + 0.256429 C16:0 chain [cytoplasm] + 0.254413 C16:1 chain [cytoplasm] + 0.284483 C18:0 chain [cytoplasm] + 0.282467 C18:1 chain [cytoplasm]. cardiolipin (1-16:0, 2-18:1, 3-18:0, 4-16:1) [mitochondrial membrane] SLIME rxn, no gene assigned. NOTES: pseudo-reaction part of the SLIMEr formalism (PR #112); units in mg/gDWh
- cardiolipin (1-16:0, 2-18:1, 3-18:1, 4-16:1) [mitochondrial membrane] → 1.40393 cardiolipin backbone [mitochondrial membrane] + 0.256429 C16:0 chain [cytoplasm] + 0.254413 C16:1 chain [cytoplasm] + 0.564934 C18:1 chain [cytoplasm]. cardiolipin (1-16:0, 2-18:1, 3-18:1, 4-16:1) [mitochondrial membrane] SLIME rxn, no gene assigned. NOTES: pseudo-reaction part of the SLIMEr formalism (PR #112); units in mg/gDWh
- cardiolipin (1-16:0, 2-18:1, 3-16:0, 4-18:1) [mitochondrial membrane] → 1.40796 cardiolipin backbone [mitochondrial membrane] + 0.512858 C16:0 chain [cytoplasm] + 0.564934 C18:1 chain [cytoplasm]. cardiolipin (1-16:0, 2-18:1, 3-16:0, 4-18:1) [mitochondrial membrane] SLIME rxn, no gene assigned. NOTES: pseudo-reaction part of the SLIMEr formalism (PR #112); units in mg/gDWh
- cardiolipin (1-16:0, 2-18:1, 3-16:1, 4-18:1) [mitochondrial membrane] → 1.40393 cardiolipin backbone [mitochondrial membrane] + 0.256429 C16:0 chain [cytoplasm] + 0.254413 C16:1 chain [cytoplasm] + 0.564934 C18:1 chain [cytoplasm]. cardiolipin (1-16:0, 2-18:1, 3-16:1, 4-18:1) [mitochondrial membrane] SLIME rxn, no gene assigned. NOTES: pseudo-reaction part of the SLIMEr formalism (PR #112); units in mg/gDWh
- cardiolipin (1-16:1, 2-18:1, 3-16:0, 4-16:1) [mitochondrial membrane] → 1.37789 cardiolipin backbone [mitochondrial membrane] + 0.256429 C16:0 chain [cytoplasm] + 0.508826 C16:1 chain [cytoplasm] + 0.282467 C18:1 chain [cytoplasm]. cardiolipin (1-16:1, 2-18:1, 3-16:0, 4-16:1) [mitochondrial membrane] SLIME rxn, no gene assigned. NOTES: pseudo-reaction part of the SLIMEr formalism (PR #112); units in mg/gDWh
- cardiolipin (1-16:1, 2-18:1, 3-16:1, 4-16:1) [mitochondrial membrane] → 1.37386 cardiolipin backbone [mitochondrial membrane] + 0.763239 C16:1 chain [cytoplasm] + 0.282467 C18:1 chain [cytoplasm]. cardiolipin (1-16:1, 2-18:1, 3-16:1, 4-16:1) [mitochondrial membrane] SLIME rxn, no gene assigned. NOTES: pseudo-reaction part of the SLIMEr formalism (PR #112); units in mg/gDWh
- cardiolipin (1-16:1, 2-18:1, 3-18:0, 4-16:1) [mitochondrial membrane] → 1.40594 cardiolipin backbone [mitochondrial membrane] + 0.508826 C16:1 chain [cytoplasm] + 0.284483 C18:0 chain [cytoplasm] + 0.282467 C18:1 chain [cytoplasm]. cardiolipin (1-16:1, 2-18:1, 3-18:0, 4-16:1) [mitochondrial membrane] SLIME rxn, no gene assigned. NOTES: pseudo-reaction part of the SLIMEr formalism (PR #112); units in mg/gDWh
- cardiolipin (1-16:1, 2-18:1, 3-18:1, 4-16:1) [mitochondrial membrane] → 1.40191 cardiolipin backbone [mitochondrial membrane] + 0.508826 C16:1 chain [cytoplasm] + 0.564934 C18:1 chain [cytoplasm]. cardiolipin (1-16:1, 2-18:1, 3-18:1, 4-16:1) [mitochondrial membrane] SLIME rxn, no gene assigned. NOTES: pseudo-reaction part of the SLIMEr formalism (PR #112); units in mg/gDWh
- cardiolipin (1-16:1, 2-18:1, 3-16:0, 4-18:1) [mitochondrial membrane] → 1.40594 cardiolipin backbone [mitochondrial membrane] + 0.256429 C16:0 chain [cytoplasm] + 0.254413 C16:1 chain [cytoplasm] + 0.564934 C18:1 chain [cytoplasm]. cardiolipin (1-16:1, 2-18:1, 3-16:0, 4-18:1) [mitochondrial membrane] SLIME rxn, no gene assigned. NOTES: pseudo-reaction part of the SLIMEr formalism (PR #112); units in mg/gDWh
- cardiolipin (1-16:1, 2-18:1, 3-16:1, 4-18:1) [mitochondrial membrane] → 1.40191 cardiolipin backbone [mitochondrial membrane] + 0.508826 C16:1 chain [cytoplasm] + 0.564934 C18:1 chain [cytoplasm]. cardiolipin (1-16:1, 2-18:1, 3-16:1, 4-18:1) [mitochondrial membrane] SLIME rxn, no gene assigned. NOTES: pseudo-reaction part of the SLIMEr formalism (PR #112); units in mg/gDWh
- cardiolipin (1-18:1, 2-18:1, 3-16:0, 4-16:1) [mitochondrial membrane] → 1.40594 cardiolipin backbone [mitochondrial membrane] + 0.256429 C16:0 chain [cytoplasm] + 0.254413 C16:1 chain [cytoplasm] + 0.564934 C18:1 chain [cytoplasm]. cardiolipin (1-18:1, 2-18:1, 3-16:0, 4-16:1) [mitochondrial membrane] SLIME rxn, no gene assigned. NOTES: pseudo-reaction part of the SLIMEr formalism (PR #112); units in mg/gDWh
- cardiolipin (1-18:1, 2-18:1, 3-16:1, 4-16:1) [mitochondrial membrane] → 1.40191 cardiolipin backbone [mitochondrial membrane] + 0.508826 C16:1 chain [cytoplasm] + 0.564934 C18:1 chain [cytoplasm]. cardiolipin (1-18:1, 2-18:1, 3-16:1, 4-16:1) [mitochondrial membrane] SLIME rxn, no gene assigned. NOTES: pseudo-reaction part of the SLIMEr formalism (PR #112); units in mg/gDWh
- cardiolipin (1-18:1, 2-18:1, 3-18:0, 4-16:1) [mitochondrial membrane] → 1.434 cardiolipin backbone [mitochondrial membrane] + 0.254413 C16:1 chain [cytoplasm] + 0.284483 C18:0 chain [cytoplasm] + 0.564934 C18:1 chain [cytoplasm]. cardiolipin (1-18:1, 2-18:1, 3-18:0, 4-16:1) [mitochondrial membrane] SLIME rxn, no gene assigned. NOTES: pseudo-reaction part of the SLIMEr formalism (PR #112); units in mg/gDWh
- cardiolipin (1-18:1, 2-18:1, 3-18:1, 4-16:1) [mitochondrial membrane] → 1.42997 cardiolipin backbone [mitochondrial membrane] + 0.254413 C16:1 chain [cytoplasm] + 0.8474 C18:1 chain [cytoplasm]. cardiolipin (1-18:1, 2-18:1, 3-18:1, 4-16:1) [mitochondrial membrane] SLIME rxn, no gene assigned. NOTES: pseudo-reaction part of the SLIMEr formalism (PR #112); units in mg/gDWh
- cardiolipin (1-18:1, 2-18:1, 3-16:0, 4-18:1) [mitochondrial membrane] → 1.434 cardiolipin backbone [mitochondrial membrane] + 0.256429 C16:0 chain [cytoplasm] + 0.8474 C18:1 chain [cytoplasm]. cardiolipin (1-18:1, 2-18:1, 3-16:0, 4-18:1) [mitochondrial membrane] SLIME rxn, no gene assigned. NOTES: pseudo-reaction part of the SLIMEr formalism (PR #112); units in mg/gDWh
- cardiolipin (1-18:1, 2-18:1, 3-16:1, 4-18:1) [mitochondrial membrane] → 1.42997 cardiolipin backbone [mitochondrial membrane] + 0.254413 C16:1 chain [cytoplasm] + 0.8474 C18:1 chain [cytoplasm]. cardiolipin (1-18:1, 2-18:1, 3-16:1, 4-18:1) [mitochondrial membrane] SLIME rxn, no gene assigned. NOTES: pseudo-reaction part of the SLIMEr formalism (PR #112); units in mg/gDWh
- cardiolipin (1-16:0, 2-16:1, 3-18:1, 4-18:1) [mitochondrial membrane] → 1.40393 cardiolipin backbone [mitochondrial membrane] + 0.256429 C16:0 chain [cytoplasm] + 0.254413 C16:1 chain [cytoplasm] + 0.564934 C18:1 chain [cytoplasm]. cardiolipin (1-16:0, 2-16:1, 3-18:1, 4-18:1) [mitochondrial membrane] SLIME rxn, no gene assigned. NOTES: pseudo-reaction part of the SLIMEr formalism (PR #112); units in mg/gDWh
- cardiolipin (1-16:1, 2-16:1, 3-18:1, 4-18:1) [mitochondrial membrane] → 1.40191 cardiolipin backbone [mitochondrial membrane] + 0.508826 C16:1 chain [cytoplasm] + 0.564934 C18:1 chain [cytoplasm]. cardiolipin (1-16:1, 2-16:1, 3-18:1, 4-18:1) [mitochondrial membrane] SLIME rxn, no gene assigned. NOTES: pseudo-reaction part of the SLIMEr formalism (PR #112); units in mg/gDWh
- cardiolipin (1-18:0, 2-16:1, 3-18:1, 4-18:1) [mitochondrial membrane] → 1.43198 cardiolipin backbone [mitochondrial membrane] + 0.254413 C16:1 chain [cytoplasm] + 0.284483 C18:0 chain [cytoplasm] + 0.564934 C18:1 chain [cytoplasm]. cardiolipin (1-18:0, 2-16:1, 3-18:1, 4-18:1) [mitochondrial membrane] SLIME rxn, no gene assigned. NOTES: pseudo-reaction part of the SLIMEr formalism (PR #112); units in mg/gDWh
- cardiolipin (1-18:1, 2-16:1, 3-18:1, 4-18:1) [mitochondrial membrane] → 1.42997 cardiolipin backbone [mitochondrial membrane] + 0.254413 C16:1 chain [cytoplasm] + 0.8474 C18:1 chain [cytoplasm]. cardiolipin (1-18:1, 2-16:1, 3-18:1, 4-18:1) [mitochondrial membrane] SLIME rxn, no gene assigned. NOTES: pseudo-reaction part of the SLIMEr formalism (PR #112); units in mg/gDWh
- cardiolipin (1-16:0, 2-18:1, 3-18:1, 4-18:1) [mitochondrial membrane] → 1.43198 cardiolipin backbone [mitochondrial membrane] + 0.256429 C16:0 chain [cytoplasm] + 0.8474 C18:1 chain [cytoplasm]. cardiolipin (1-16:0, 2-18:1, 3-18:1, 4-18:1) [mitochondrial membrane] SLIME rxn, no gene assigned. NOTES: pseudo-reaction part of the SLIMEr formalism (PR #112); units in mg/gDWh
- cardiolipin (1-16:1, 2-18:1, 3-18:1, 4-18:1) [mitochondrial membrane] → 1.42997 cardiolipin backbone [mitochondrial membrane] + 0.254413 C16:1 chain [cytoplasm] + 0.8474 C18:1 chain [cytoplasm]. cardiolipin (1-16:1, 2-18:1, 3-18:1, 4-18:1) [mitochondrial membrane] SLIME rxn, no gene assigned. NOTES: pseudo-reaction part of the SLIMEr formalism (PR #112); units in mg/gDWh
- Cytochrome c ⇌ ferroheme b + Apocytochrome c in the mitochondrion. Cytochrome c apocytochrome-c-lyase (EC 4.4.1.17, 4.4.1.-), encoded by YAL039C [Seq_1545] or YKL087C [Seq_4826]. NOTES: added after new annotation (PR #142)
- (R)-acetoin + NAD ⇌ H+ + NADH + diacetyl in the cytoplasm. (R)-Acetoin:NAD+ oxidoreductase (EC 1.1.1.303), encoded by YAL061W [Seq_2497]. NOTES: added after new annotation (PR #142)
- H2O + ADP-D-ribose 1''-phosphate ⇌ phosphate + ADP-ribose in the cytoplasm. ADP-ribose 1''-phosphate phosphatase (EC 3.1.3.84) (EC 3.2.2.-) ([Protein ADP-ribosylglutamate] hydrolase), encoded by YBR022W [Seq_2437] or YMR087W [Seq_850]. NOTES: added after new annotation (PR #142)
- H2O + ADP-ribose ⇌ AMP + 2 H+ + D-ribofuranose 5-phosphate in the cytoplasm. ADP-ribose pyrophosphatase (EC 3.6.1.13) (ADP-ribose diphosphatase) (ADP-ribose phosphohydrolase) (Adenosine diphosphoribose pyrophosphatase) (ADPR-PPase), encoded by YBR111C [Seq_2376]. NOTES: added after new annotation (PR #142)
- ADP-ribose [cytoplasm] ⇌ ADP-ribose [nucleus]. ADP-ribose transport, no gene assigned. NOTES: added after Gapfilling (PR #185); MNXR95481
- ATP [cytoplasm] + H2O [cytoplasm] + cadmium(2+) [cytoplasm] → ADP [cytoplasm] + H+ [cytoplasm] + phosphate [cytoplasm] + cadmium(2+) [extracellular]. P-type cation-transporting ATPase (EC 3.6.3.3) (Cadmium resistance protein 2) (Cadmium-translocating P-type ATPase) (Cd(2+)-exporting ATPase), encoded by YBR295W [Seq_3560]. NOTES: added after new annotation (PR #142)
- cholesterol [endoplasmic reticulum] ⇌ cholesterol [endoplasmic reticulum membrane]. Probable ATP-dependent permease, encoded by YCR011C [Seq_660]. NOTES: added after new annotation (PR #142)
- NAD + 3-chlorobenzyl alcohol ⇌ H+ + NADH + 3-chlorobenzaldehyde in the cytoplasm. Putative aryl-alcohol dehydrogenase AAD3 (EC 1.1.1.-), encoded by YPL088W [Seq_4382]. NOTES: added after new annotation (PR #142)
- NAD + 3-hydroxybenzyl alcohol ⇌ H+ + NADH + 3-hydroxybenzaldehyde in the cytoplasm. Putative aryl-alcohol dehydrogenase AAD3 (EC 1.1.1.-), encoded by YPL088W [Seq_4382]. NOTES: added after new annotation (PR #142)
- NAD + 3-methylbenzyl alcohol ⇌ H+ + NADH + 3-methylbenzaldehyde in the cytoplasm. Putative aryl-alcohol dehydrogenase AAD3 (EC 1.1.1.-), encoded by YPL088W [Seq_4382] or Seq_305. NOTES: added after new annotation (PR #142)
- NAD + 4-isopropylbenzyl alcohol ⇌ H+ + NADH + p-cumic aldehyde in the cytoplasm. Putative aryl-alcohol dehydrogenase AAD3 (EC 1.1.1.-), encoded by YPL088W [Seq_4382]. NOTES: added after new annotation (PR #142)
- NAD + 4-methylbenzyl alcohol ⇌ H+ + NADH + 4-methylbenzaldehyde in the cytoplasm. Putative aryl-alcohol dehydrogenase AAD3 (EC 1.1.1.-), encoded by YPL088W [Seq_4382] or Seq_305. NOTES: added after new annotation (PR #142)
- NAD + benzyl alcohol ⇌ H+ + NADH + benzaldehyde in the cytoplasm. Benzyl alcohol:NAD+ oxidoreductase (EC 1.1.1.-), encoded by YPL088W [Seq_4382] or Seq_305. NOTES: added after new annotation (PR #142)
- NAD + Mannitol ⇌ D-fructose + H+ + NADH in the cytoplasm. D-Mannitol:NAD+ 2-oxidoreductase (EC 1.1.1.-), encoded by Seq_5357 or Seq_2923. NOTES: added after Gapfilling;
- D-fructose [cytoplasm] ⇌ D-fructose [vacuole]. Probable metabolite transport protein YBR241C, encoded by YBR241C [Seq_4006]. NOTES: added after new annotation (PR #142)
- ATP + D-fructose → ADP + H+ + beta-D-Fructose 6-phosphate in the cytoplasm. ATP:D-fructose 6-phosphotransferase (EC 2.7.1.1), encoded by YLR446W [Seq_1160]. NOTES: added after new annotation (PR #142)
- H2O + sucrose ⇌ D-fructose + D-glucose in the cytoplasm. sucrose glucohydrolase (EC 3.2.1.10), encoded by YOL157C [Seq_4728] or Seq_5493 or YOL157C [Seq_758]. NOTES: added after new annotation (PR #142)
- D-glucose [cytoplasm] ⇌ D-glucose [vacuole]. glucose transport, vacuolar, encoded by YBR241C [Seq_4006].
- ATP + D-glucose → ADP + D-glucose 6-phosphate in the cytoplasm. ATP:D-glucose 6-phosphotransferase (EC 2.7.1.1), encoded by YDR516C [Seq_4734]. NOTES: added after new annotation (PR #142)